ATP:D-ribose-5-phosphate 1-phosphotransferase
KEGG reaction R01050

[Equation]
ATP + D-Ribose 5-phosphate <=> ADP + D-Ribose 1,5-bisphosphate

[Compounds]
  ATP (C00002, C10H16N5O13P3)
  ADP (C00008, C10H15N5O10P2)
  D-Ribose 5-phosphate (C00117, C5H11O8P)
  D-Ribose 1,5-bisphosphate (C01151, C5H12O11P2)

[Substrate-product pairs]
  ATP / ADP (RC00002)
  D-Ribose 5-phosphate / D-Ribose 1,5-bisphosphate (RC00078)

[Enzymes]
  phosphoribokinase (EC 2.7.1.18)

[Cross-references]
  RHEA: 21219
